Organism: Rattus norvegicus
Source: CORUM 5.0

Subunits:
- Chd9
- Ppara
- Rxra

Complex: Chd9-Ppara-Rxra complex